Pathway figure: Core mechanism of heavy metal-induced oxidative stress and chronic injury in the transplanted kidney
Paper: Effects of heavy metal exposure on kidney transplant recipients: mechanisms and clinical implications for graft failure risk. Shuxin Li, et al. Front Immunol. 2025 Nov 28;16(NA). PMC12698427, F1
Automatic matches of the figure's words to Homo sapiens gene names (unchecked): AIMP2, ETS1, ETS2, WDTC1, ATP8A2, TGFB1, TGFB2, TGFB3, GABPA, NFE2L2, MAPK8, MAPK9, MAPK10, TNF, IL6, NFKB1, CRK, MAPK14, MAPK1, GRAP2, AHSA1, POLDIP2, MAPK11, MAPK12, MAPK13, EPHB2, MAPK3, GPX1, GPX2, GPX3, GPX4, GPX5, GPX6, GPX7, GPX8, SOD1, SOD2, SOD3, ARSL

Caption: The core mechanism of heavy metal-induced oxidative stress and chronic injury in the transplanted kidney. This figure illustrates the core molecular pathways involved in environmental heavy metal exposure leading to transplanted kidney failure. Upon accumulation of heavy metals in the renal cortex, the primary target is to disrupt renal tubular mitochondrial function, inducing a burst of ROS generation by interfering with the electron transport chain and catalyzing the Fenton reaction. The dramatically elevated ROS disrupts cellular redox homeostasis, depletes endogenous antioxidants such as GSH, and inhibits key antioxidant enzymes, such as SOD and GPx, on the one hand. On the other hand, it leads to a comprehensive dysregulation of cellular antioxidant defense system by inhibiting or abnormally activating the Nrf2 pathway. Dysregulation of the cellular antioxidant defense system. Sustained oxidative damage triggers direct cellular damage such as lipid peroxidation, protein modification, and DNA breakage, and in turn activates three key MAPK signaling pathways (JNK, p38, Erk), which dominate apoptosis, inflammation, and fibrosis, respectively. Meanwhile, ROS also activate the NF-κB inflammatory pathway and TGF-β pro-fibrotic pathway. These pathways are intertwined, and together they lead to renal tubular epithelial cell death, chronic inflammation and interstitial fibrosis, which ultimately drive the progression of chronic transplant kidney injury until the loss of transplant kidney function
